1,2,3,4,7,8-hexachlorodibenzofuran
Homo sapiens, Comparative Toxicogenomics Database, MeSH C051412

1,2,3,4,7,8-hexachlorodibenzofuran analog results in increased expression of mRNA:
- AHRR, CYP1A1 (PMID 25654323)

1,2,3,4,7,8-hexachlorodibenzofuran results in increased expression of mRNA:
- AHRR, CYP1A1 (PMID 25654323)

1,2,3,4,7,8-hexachlorodibenzofuran analog results in increased activity of protein:
- AHR (PMID 25654323)

1,2,3,4,7,8-hexachlorodibenzofuran results in increased activity of protein:
- AHR (PMID 25654323)

1,2,3,4,7,8-hexachlorodibenzofuran analog results in increased expression of protein:
- CYP1A1 (PMID 25654323)

1,2,3,4,7,8-hexachlorodibenzofuran results in increased expression of protein:
- CYP1A1 (PMID 25654323)

Effects on cell and tissue processes:
- 1,2,3,4,7,8-hexachlorodibenzofuran affects regulation of blood pressure, in Cardiovascular System (PMID 17624515)
